Reaction: NAD+ + 7alpha-Hydroxycholesterol <-> NADH + H+ + 7-Hydroxycholest-4-en-3-one (SABIO-RK)